A compound

[Properties]
Formula: C20H18O5
Exact mass: 338.1154
Mol weight: 338.35

[Classification]
Lipids > PK  Polyketides > PK13 Aromatic polyketides > PK1304 Anthracenes and phenanthrenes
Phytochemical compounds > Polyketides > Anthraquinones > Anthraquinone type

The compound described above: 2-Isoprenylemodin
KEGG compound C10360

[Cross-references]
CAS: 82345-58-2
PubChem: 12546
LIPIDMAPS: LMPK13040010
KNApSAcK: C00002832
NIKKAJI: J156.709H
